Inflammatory Bowel Disease: Role of Vagus Nerve Stimulation
Inflammatory Bowel Disease: Role of Vagus Nerve Stimulation. Riccardo Fornaro, et al. J Clin Med. 2022 Oct;11(19):5690. PMC9572047, F2

The anti-inflammatory cholinergic vagal pathway.
